A KEGG ortholog group

Functional classification
KEGG Orthology (KO) > Not Included in Pathway or Brite > Unclassified: metabolism > Enzymes with EC numbers
Enzymes > 2. Transferases > 2.5  Transferring alkyl or aryl groups, other than methyl groups > 2.5.1  Transferring alkyl or aryl groups, other than methyl groups (only sub-subclass identified to date) > 2.5.1.159  this ortholog

Name of this ortholog: hapalindole G dimethylallyltransferase
KEGG ortholog K27490
Symbol: ambP3
EC: 2.5.1.159

References
Hillwig ML et al. Biosynthesis of ambiguine indole alkaloids in cyanobacterium Fischerella ambigua. ACS Chem Biol 9:372-7 (2014) doi:10.1021/cb400681n
